Calbindin (gene CALB1, UniProt P04467, BMDBP02573)

Organism: Bos taurus
Type: enzyme
General function: Involved in calcium ion binding
Specific function: Buffers cytosolic calcium. May stimulate a membrane Ca(2+)-ATPase and a 3',5'-cyclic nucleotide phosphodiesterase.

Associated metabolites
24,25-Dihydroxyvitamin D; Calcium